Enzyme: CASK (calcium/calmodulin dependent serine protein kinase)
Species: Homo sapiens
Database: iPTMnet

Substrates (phosphorylation sites) (2):
- CASK (calcium/calmodulin dependent serine protein kinase): S151 (UniProt); S155 (UniProt); PMID 18423203
- NRXN1 (neurexin 1): S454 (UniProt); S455 (UniProt); S458 (UniProt); PMID 18423203
